Ligand: cloprostenol
Type: synthetic organic

Targets:
- DP1 receptor [PTGDR] (agonist, full agonist; pKi 4.8; human; PMID 10634944)
- EP1 receptor [PTGER1] (agonist, full agonist; pKi 5.9-6.1; human; PMID 10634944, 11999132)
- EP3 receptor [PTGER3] (agonist, full agonist; pKi 8.4; human; EP3-III isoform; PMID 10634944)
- EP3 receptor [PTGER3] (agonist, full agonist; pEC50 6.7; human; PMID 9694973)
- FP receptor [PTGFR] (agonist, full agonist; pKi 9.3; human; PMID 10634944)
- TP receptor [TBXA2R] (agonist, full agonist; pKi 5.2; human; PMID 10634944)